Morphine Action Pathway (SMP0000406, PW000412)

Organism: Homo sapiens
Category: Metabolite Pathway / Drug Action

Summary:
Morphine exerts its analgesic by acting on the mu-opioid receptor of sensory neurons. Binding to the mu-opioid receptor activates associated G(i) proteins. These subsequently act to inhibit adenylate cyclase, reducing the level of intracellular cAMP. G(i) also activates potassium channels and inactivates calcium channels causing the neuron to hyperpolarize. The end result is decreased nerve conduction and reduced neurotransmitter release, which blocks the perception of pain signals.

Proteins:
Glutamate [NMDA] receptor subunit 3A (GRIN3A, Q8TCU5); Sodium channel subunit beta-1 (SCN1B, Q07699); Sodium channel protein type 10 subunit alpha (SCN10A, Q9Y5Y9); UDP-glucuronosyltransferase 1-3 (UGT1A3, P35503); UDP-glucuronosyltransferase 1-8 (UGT1A8, Q9HAW9); UDP-glucuronosyltransferase 2B15 (UGT2B15, P54855); UDP-glucuronosyltransferase 1-1 (UGT1A1, P22309); UDP-glucuronosyltransferase 2B7 (UGT2B7, P16662); Sodium-dependent noradrenaline transporter (SLC6A2, P23975); Sodium-dependent serotonin transporter (SLC6A4, P31645); UDP-glucuronosyltransferase 2B4 (UGT2B4, P06133); Voltage-dependent calcium channel subunit alpha-2/delta-2 (CACNA2D2, Q9NY47); Sodium-dependent dopamine transporter (SLC6A3, Q01959); Voltage-dependent P/Q-type calcium channel subunit alpha-1A (CACNA1A, O00555); Glutamate [NMDA] receptor subunit zeta-1 (GRIN1, Q05586); 5-hydroxytryptamine receptor 1A (HTR1A, P08908); Voltage-dependent L-type calcium channel subunit beta-1 (CACNB1, Q02641); Kv channel-interacting protein 2 (KCNIP2, Q9NS61); Glutamate [NMDA] receptor subunit epsilon-1 (GRIN2A, Q12879); Potassium voltage-gated channel subfamily D member 2 (KCND2, Q9NZV8); Sodium/potassium-transporting ATPase subunit alpha-2 (ATP1A2, P50993); Sodium/potassium-transporting ATPase subunit alpha-3 (ATP1A3, P13637); Alpha-1A adrenergic receptor (ADRA1A, P35348); ATPase, (Na+)/K+ transporting, beta 4 polypeptide (B7ZKV8); Beta-endorphin (POMC, P01203); Sodium/potassium-transporting ATPase subunit gamma (FXYD2, P54710); Sodium/potassium-transporting ATPase subunit beta-3 (ATP1B3, P54709); DnaJ homolog subfamily B member 11 (DNAJB11, Q9UBS4); HSP90B1 protein (HSP90B1, Q96GW1); Neuroendocrine convertase 2 (PCSK2, P16519); Neuronal acetylcholine receptor subunit alpha-4 (CHRNA4, P43681); Pro-opiomelanocortin (POMC, P01189); D(1A) dopamine receptor (DRD1, P21728); Neuronal acetylcholine receptor subunit beta-2 (CHRNB2, P17787); Stromal cell-derived factor 2-like protein 1 (SDF2L1, Q9HCN8); Endoplasmic reticulum resident protein 29 (ERP29, P30040); Protein disulfide-isomerase A4 (PDIA4, P13667); Protein disulfide-isomerase A6 (PDIA6, Q15084); Peptidyl-prolyl cis-trans isomerase B (PPIB, P23284); HYOU1 protein (HYOU1, Q6IN67); Protein disulfide-isomerase A2 (PDIA2, Q13087); 78 kDa glucose-regulated protein (HSPA5, P11021); Sodium/potassium-transporting ATPase subunit beta-1 (ATP1B1, P05026); Sodium/potassium-transporting ATPase subunit beta-2 (ATP1B2, P14415); Sodium/potassium-transporting ATPase subunit alpha-4 (ATP1A4, Q13733); Sodium/potassium-transporting ATPase subunit alpha-1 (ATP1A1, P05023); Mu-type opioid receptor (OPRM1, P35372)

Metabolites:
Adenosine diphosphate; Adenosine triphosphate; Calcium; Dopamine; Morphine; Morphine-3-glucuronide; Morphine-6-glucuronide; Norepinephrine; Normorphine; Phosphate; Potassium; Serotonin; Sodium; Uridine 5'-diphosphate; Uridine diphosphate glucuronic acid; Water

Reactions and transport:
1. Transport: Morphine [Cytoplasm] => Morphine [Extracellular Space]
2. Morphine => Normorphine
3. Uridine diphosphate glucuronic acid + Morphine => Morphine-6-glucuronide + Uridine 5'-diphosphate; catalyst: UDP-glucuronosyltransferase 1-8 (UGT1A8), UDP-glucuronosyltransferase 2B4 (UGT2B4), UDP-glucuronosyltransferase 1-3 (UGT1A3), UDP-glucuronosyltransferase 2B7 (UGT2B7), UDP-glucuronosyltransferase 2B15 (UGT2B15), UDP-glucuronosyltransferase 1-1 (SDF2L1, PDIA6, HSP90B1, PDIA4, DNAJB11, UGT1A1, HSPA5, HYOU1, PDIA2, PPIB, ERP29); EC 2.4.1.17; in Endoplasmic Reticulum Membrane
4. Uridine diphosphate glucuronic acid + Morphine => Morphine-3-glucuronide + Uridine 5'-diphosphate; catalyst: UDP-glucuronosyltransferase 1-1 (SDF2L1, PDIA6, HSP90B1, PDIA4, DNAJB11, UGT1A1, HSPA5, HYOU1, PDIA2, PPIB, ERP29), UDP-glucuronosyltransferase 2B7 (UGT2B7); EC 2.4.1.17; in Endoplasmic Reticulum Membrane
5. Transport: Potassium [Cytoplasm] => Potassium [Extracellular Space]; transporter: Nicotinic Acetylcholine Receptor (CHRNB2, CHRNA4), Voltage Gated Potassium Channel (KCND2, KCNIP2)
6. Transport: Sodium [Extracellular Space] => Sodium [Cytoplasm]; transporter: Sodium channel (SCN10A, SCN1B), Nicotinic Acetylcholine Receptor (CHRNB2, CHRNA4)
7. Transport: Calcium [Extracellular Space] => Calcium [Cytoplasm]; transporter: L type Calcium channel (CACNA2D2, CACNB1, CACNA1A), Nicotinic Acetylcholine Receptor (CHRNB2, CHRNA4), Glutamate receptor ionotropic (GRIN3A, GRIN2A, GRIN1)
8. Transport: Norepinephrine => Norepinephrine [Extracellular Space]
9. Transport: Sodium [Extracellular Space] + Norepinephrine [Extracellular Space] => Norepinephrine + Sodium; transporter: Sodium-dependent noradrenaline transporter (SLC6A2)
10. Transport: Serotonin => Serotonin [Extracellular Space]
11. Transport: Sodium [Extracellular Space] + Serotonin [Extracellular Space] => Serotonin + Sodium; transporter: Sodium-dependent serotonin transporter (SLC6A4)
12. Transport: Sodium [Extracellular Space] + Dopamine [Extracellular Space] => Dopamine + Sodium; transporter: Sodium-dependent dopamine transporter (SLC6A3)
13. Transport: Dopamine => Dopamine [Extracellular Space]
14. Adenosine triphosphate [Neuron, Cytoplasm] + Water [Neuron, Cytoplasm] + 3 Sodium [Neuron, Cytoplasm] + 2 Potassium [Neuron, Extracellular Space] => Adenosine diphosphate [Neuron, Cytoplasm] + Phosphate [Neuron, Cytoplasm] + 3 Sodium [Neuron, Extracellular Space] + 2 Potassium [Neuron, Cytoplasm]; catalyst: Sodium/potassium ATPase (ATP1A3, ATP1A2, FXYD2, ATP1B3, ATP1A4, ATP1B2, ATP1B1, ATP1A1) in Cell Membrane; EC 3.6.3.9
15. Pro-opiomelanocortin (POMC) => Beta-endorphin (POMC); catalyst: Neuroendocrine convertase 2 (PCSK2); EC 3.4.21.94
16. Transport: Beta-endorphin (POMC) => Beta-endorphin (POMC) [Extracellular Space]

Regulation:
Activation (+): Norepinephrine activation of Alpha-1A adrenergic receptor; Alpha-1A adrenergic receptor (ADRA1A) [Cell Membrane]; Norepinephrine [Extracellular Space]
Activation (+): Dopamine activation of dopamine receptor; Dopamine [Extracellular Space]; D(1A) dopamine receptor (DRD1) [Cell Membrane]
Activation (+): Beta-Endorphin activation of Mu-Type Receptor; Beta-endorphin (POMC) [Extracellular Space]; Mu-type opioid receptor (OPRM1) [Cell Membrane]
Activation (+): Serotonin activate of 5-hydroxytryptamine receptor 1A; 5-hydroxytryptamine receptor 1A (HTR1A) [Cell Membrane]; Serotonin [Extracellular Space]
Activation (+): Morphine [Extracellular Space]; Morphine Activation of Mu-type opioid receptor; Mu-type opioid receptor (OPRM1) [Cell Membrane]

Linked pathways:
Beta-Endorphin activation of Mu-Type Receptor; Serotonin activate of 5-hydroxytryptamine receptor 1A; Norepinephrine activation of Alpha-1A adrenergic receptor; Dopamine activation of dopamine receptor; Morphine Activation of Mu-type opioid receptor

References:
PMID 16778732, PMID 7905839, PMID 7957926, PMID 7891175, PMID 2159463, PMID 14702039, PMID 15815621, PMID 29706351, PMID 11147971, PMID 10827079